L-threonine biosynthesis in Aliivibrio salmonicida (strain LFI1238) (Vibrio salmonicida (strain LFI1238))

Class: Amino-acid biosynthesis

Sub-pathway: L-threonine from L-aspartate
Step 4 of 5: Homoserine kinase, gene thrB (VSAL_I2555), UniProt B6EKY7, EC 2.7.1.39
  L-homoserine + ATP = O-phospho-L-homoserine + ADP + H(+) [RHEA:13985]
  Location: Cytoplasm
  Evidence for the pathway: by sequence model
